# 7-Hydroxystaurosporine
Type: chemical
Organism: Homo sapiens
Identifier: CID:72271

Targets:
1. 7-Hydroxystaurosporine (chemical) down-regulates CHEK1 by chemical inhibition. PMID 20068082